PVR (poliovirus receptor)
Signalling relations curated in SPIKE. Organism: Homo sapiens.

Member of: NECTINs (family)
Interacts with: VTN (IP) [PMID 16189514]; NECTIN3 (IP) [PMID 16189514]; CDH1 [PMID 17717529]; DYNLT3 (IP) [PMID 16189514]; AP1M2 (IP) [PMID 16189514]